Text mining of the figure suggests these Homo sapiens genes: GAMT, ARG2, AR, NAGS, OTC

Caption: The pathway map of urea cycle. Hexagons indicate input genes (e.g., NAGS, CPSM).
Paper: A Two-Level Model for the Analysis of Syndrome of Acute Ischemic Stroke: From Diagnostic Model to Molecular Mechanism. Wen Dai, et al. Evid Based Complement Alternat Med. 2013;2013:293010. PMC3638621, Figure 11
Pathway figure: The pathway map of urea cycle
